Organism: Paracoccus denitrificans

Member: Acetoacetyl-CoA reductase, gene phaB, UniProt P50204, EC 1.1.1.36
  a (3R)-3-hydroxyacyl-CoA + NADP(+) = a 3-oxoacyl-CoA + NADPH + H(+) [RHEA:22256]
  Location: Cytoplasm

Pathway: poly-(R)-3-hydroxybutanoate biosynthesis (biopolymer metabolism) in Paracoccus denitrificans.
